Selective post-translational processing of transcription factor Nrf1 yields distinct isoforms that dictate its ability to differentially regulate gene expression
The selective post-translational processing of transcription factor Nrf1 yields distinct isoforms that dictate its ability to differentially regulate gene expression. Yiguo Zhang, et al. Sci Rep. 2015;5:12983. PMC4534795, F12

(a) A model is proposed, based on our findings (refs , , , ,, and this study) and those of others (refs ,,, , ,,), in order to explain the regulatory feedback circuit between Nrf1 and the 26S proteasome. The 120-kDa Nrf1 glycoprotein is retrotranslocated through the p97/VCP-driven pathway from the ER into the nuclo/cytoplasm where it is deglycosylated to yield an active 95-kDa isoform. The latter deglycoprotein is proteolytically processed to generate a cleaved 85-kDa Nrf1 isoform by the 26S proteasome that is activated by proteasome inhibitors through a feedback loop. In turn, transcriptional expression of the 26S proteasome and p97/VCP complexes is regulated by the 95-kDa and/or 85-kDa Nrf1 isoforms before the CNC-bZIP transcription factor is subjected to further proteasome-mediated processing that creates small Nrf1 isoforms of between 55-kDa and 25-kDa. Such small polypeptides may also be produced by in-frame translation of long Nrf1 mRNA transcripts and subsequently further degraded by the proteasome. (b) Schematic representation of a bidirectional regulatory feedback circuit exists between Nrf1 and the 26S proteasome. The transcriptional expression of 26S proteasomal subunits (e.g. PMSA4 and PMSB6) is regulated predominantly by Nrf1 (see refs ,,, , ,,). In turn, different doses of the proteasomal inhibitors MG132 and CI/ALLN exert opposing effects on the activity of Nrf1 to mediate expression of genes encoding proteasomal subunits. Specifically, at low doses, MG132 and CI/ALLN increase activity of Nrf1-target proteasomal subunit gene expressions by increasing the levels of the active 95- and/or 85-kDa Nrf1 isoforms, whereas high doses of MG132 and CI/ALLN inhibit Nrf1-mediated transcription by increasing the levels of the 36-kDa Nrf1γ and 25-kDa Nrf1δ dominant-negative isoforms. However, the detailed rational mechanism(s) of this bi-phasic response remains to be determined. In addition, further mechanistic study is warranted to identify which proteases enable the endoproteolytic processing of either 120-kDa or 95-kDa Nrf1 proteins to yield the cleaved 85-kDa isoform.

Automatic matches of the figure's words to Homo sapiens gene names (unchecked): NRF1, TH, AN, C2, CP
